Cardiac mitochondrion model: Reactions with no subsystem
Organism: Homo sapiens
34 reactions.

1. DM_atp(c)
   ATP C10H12N5O13P3 + H2O → ADP C10H12N5O10P2 + H+ + Phosphate  (cytosol)

2. ATPCTPm
   AMP C10H12N5O7P + CTP C9H12N3O14P3 ⇌ ATP C10H12N5O13P3 + CMP C9H12N3O8P  (mitochondrion)

3. ETHAPTm
   12dgr_m(m) + CDPethanolamine C11H19N4O11P2 ⇌ CMP C9H12N3O8P + H+ + pe_m(m)  (mitochondrion)

4. PGSAm
   cdpdag_m(m) + Glycerol 3-phosphate ⇌ CMP C9H12N3O8P + H+ + pgp_m(m)  (mitochondrion)

5. PGPPm
   H2O + pgp_m(m) → pg_m(m) + Phosphate  (mitochondrion)

6. CLPNSm
   2 pg_m(m) ⇌ clpn_m(m) + Glycerol  (mitochondrion)

7. DM_phoslipid(m)
   0.18 clpn_m(m) + 0.43 pc_m(m) + 0.34 pe_m(m) →  (mitochondrion) Closed in the default model.

8. C182CPT2
   CoA + ocdycrn(m) → L-Carnitine + Octadecynoyl CoA n C182CoA C39H62N7O17P3S  (mitochondrion)

9. FAOXC182
   8 CoA + 6 FAD + 8 H2O + 8 NAD+ + Octadecynoyl CoA n C182CoA C39H62N7O17P3S → 9 Acetyl-CoA + 6 FADH2 + 8 H+ + 8 NADH  (mitochondrion)

10. FASYNm
   0.25 C20:4-CoA + 0.05 Cervonyl coenzyme A + 0.2 Octadecynoyl CoA n C182CoA C39H62N7O17P3S + 0.1 Octadecenoyl-CoA (n-C18:1CoA) + 0.2 Palmitoyl-CoA (n-C16:0CoA) + 0.2 Stearoyl-CoA (n-C18:0CoA) → facoa_m(m)  (mitochondrion)

11. AGATm
   aglyc3p_m(m) + facoa_m(m) → CoA + pa_m(m)  (mitochondrion)

12. DASYNm
   CTP C9H12N3O14P3 + H+ + pa_m(m) ⇌ cdpdag_m(m) + Diphosphate  (mitochondrion)

13. PAPAm
   H2O + pa_m(m) → 12dgr_m(m) + Phosphate  (mitochondrion)

14. DAGKm
   12dgr_m(m) + ATP C10H12N5O13P3 → ADP C10H12N5O10P2 + H+ + pa_m(m)  (mitochondrion)

15. G3PATm
   facoa_m(m) + Glycerol 3-phosphate → aglyc3p_m(m) + CoA  (mitochondrion)

16. CBMKm
   ATP C10H12N5O13P3 + CO2 + Ammonium → ADP C10H12N5O10P2 + Carbamoyl phosphate + 2 H+  (mitochondrion)

17. DAGCPTm
   12dgr_m(c) + CDPcholine C14H25N4O11P2 → CMP C9H12N3O8P + H+ + pc_m(c)  (cytosol)

18. DHORDm
   (S)-Dihydroorotate + O2 ⇌ Hydrogen peroxide + Orotate C5H3N2O4  (mitochondrion)

19. FACOAL182i
   ATP C10H12N5O13P3 + CoA + Octadecadienoate n C182 C18H31O2 → AMP C10H12N5O7P + Octadecynoyl CoA n C182CoA C39H62N7O17P3S + Diphosphate  (cytosol)

20. C182CPT1
   L-Carnitine + Octadecynoyl CoA n C182CoA C39H62N7O17P3S → CoA + ocdycrn(c)  (cytosol)

21. FACOAL204i
   Arachidonic acid + ATP C10H12N5O13P3 + CoA → AMP C10H12N5O7P + C20:4-CoA + Diphosphate  (cytosol)

22. FACOAL226i
   ATP C10H12N5O13P3 + CoA + Cervonic acid, C22:6 n-3 → AMP C10H12N5O7P + Cervonyl coenzyme A + Diphosphate  (cytosol)

23. FAOXC181
   CoA + H2O + NAD+ + Octadecenoyl-CoA (n-C18:1CoA) → Acetyl-CoA + H+ + NADH + Palmitoyl-CoA (n-C16:0CoA)  (mitochondrion)

24. FTHFLm
   ATP C10H12N5O13P3 + Formate + 5,6,7,8-Tetrahydrofolate ⇌ 10-Formyltetrahydrofolate + ADP C10H12N5O10P2 + Phosphate  (mitochondrion)

25. GACMTR
   S-Adenosyl-L-methionine + Guanidinoacetate ⇌ S-Adenosyl-L-homocysteine + Creatine cytosol + H+  (mitochondrion)

26. GLUDx
   glu-L(c) + H2O + NAD+ ⇌ 2-Oxoglutarate + H+ + NADH + Ammonium  (cytosol)

27. GTHDHm
   Dehydroascorbate + 2 Reduced glutathione → ascb-L(m) + Oxidized glutathione  (mitochondrion)

28. Carboxylic acid dissociation
   CO2 + H2O ⇌ Carbonic acid  (mitochondrion)

29. H2OD
   H2O ⇌ H+ + Hydroxide ion HO  (cytosol)

30. HACDm
   (S)-3-Hydroxyacyl-CoA + NAD+ ⇌ 3-Oxoacyl-CoA + H+ + NADH  (mitochondrion)

31. PCHOLPm
   H2O + pc_m(m) → Choline C5H14NO + H+ + pa_m(m)  (mitochondrion)

32. PSDm
   H+ + ps_m(m) → CO2 + pe_m(m)  (mitochondrion)

33. SUCD3-u10m
   FADH2 + Ubiquinone-10 ⇌ FAD + Ubiquinol-10  (mitochondrion)

34. TYRTAm
   2-Oxoglutarate + tyr-L(m) ⇌ 3-(4-Hydroxyphenyl)pyruvate + glu-L(m)  (mitochondrion)